Organism: Mus musculus

Receptors in cell-cell communication lists:
Sdc3 (Syndecan-3): listed by Baccin 2020, Cain 2020, ConnectomeDB2025, LIANA mouse consensus, NicheNet v1, Skelly 2018; inferred from the human pair; ecm ligand; curators' verdict: correct; PMID 11751872
Ddr1 (Epithelial discoidin domain-containing receptor 1): listed by ConnectomeDB2025; inferred from the human pair; PMID 9659900
Ddr2 (Discoidin domain-containing receptor 2): listed by ConnectomeDB2025; inferred from the human pair; PMID 9659900
Itga1+Itgb1: listed by LIANA mouse consensus
Itga10+Itgb1: listed by LIANA mouse consensus
Itga11+Itgb1: listed by LIANA mouse consensus
Itga2+Itgb1: listed by LIANA mouse consensus

Ligand: Col5a3